Possible Homo sapiens genes, matched automatically to the figure's text: IDI2, IDI1

Caption: A simplified overview of carotenoid pathway in cereal and Solanaceae crops. The first step in carotenoid biosynthesis is the condensation of two GGPP molecules to form phytoene catalysed by PSY, which is the main rate-limiting step in solanaceous fruits and cereal grains. Further, the conversion of phytoene to lycopene via sequential desaturation and isomerization reactions is catalysed by a set of four enzymes (PDS, ZISO, ZDS, and CRTISO). Lycopene is at the branch point of carotenoid synthesis since it can be cyclized to ß-carotene or α-carotene by LCYB and LCYE. Downstream, the sequential hydroxylation and epoxidation of these carotenes leads to the production of diverse xanthophylls (e.g., lutein and zeaxanthin). Regulatory proteins belonging to diverse classes of transcription factors are marked with coloured dots. The name of the enzymes is detailed in the abbreviation list.
Paper: Does Plant Breeding for Antioxidant-Rich Foods Have an Impact on Human Health?. Laura Bassolino, et al. Antioxidants (Basel). 2022 Apr;11(4):794. PMC9024522, F2
Pathway figure: Does Plant Breeding for Antioxidant-Rich Foods Have an Impact on Human Health?
